MNXR136044: Fatty acid oxidation

Reaction: 8 NADH + 9 acetyl-CoA + 6 H2O2 = 8 CoA + 6 O2 + 8 NAD(+) + Octadecynoyl-CoA + 8 H2O
Not balanced or not checked.
Compounds:
- NADH (MNXM10; chebi:57945), C21H27N7O14P2, charge -2, SMILES NC(=O)C1=CN([C@@H]2O[C@H](COP(=O)([O-])OP(=O)([O-])OC[C@H]3O[C@@H](N4C=NC5=C4N=CN=C5N)[C@H](O)[C@@H]3O)[C@@H](O)[C@H]2O)C=CC1
- acetyl-CoA (MNXM1104266; chebi:57288), C23H34N7O17P3S, charge -4, SMILES CC(=O)SCCNC(=O)CCNC(=O)[C@H](O)C(C)(C)COP(=O)([O-])OP(=O)([O-])OC[C@H]1O[C@@H](N2C=NC3=C2N=CN=C3N)[C@H](O)[C@@H]1OP(=O)([O-])[O-]
- H2O2 (MNXM732620; chebi:16240), H2O2, charge 0, SMILES [H]OO[H]
- CoA (MNXM727276; chebi:57287), C21H32N7O16P3S, charge -4, SMILES CC(C)(COP(=O)([O-])OP(=O)([O-])OC[C@H]1O[C@@H](N2C=NC3=C2N=CN=C3N)[C@H](O)[C@@H]1OP(=O)([O-])[O-])[C@@H](O)C(=O)NCCC(=O)NCCS
- O2 (MNXM735438; chebi:15379), O2, charge 0, SMILES O=O
- NAD(+) (MNXM8; chebi:57540), C21H26N7O14P2, charge -1, SMILES NC(=O)C1=CC=C[N+]([C@@H]2O[C@H](COP(=O)([O-])OP(=O)([O-])OC[C@H]3O[C@@H](N4C=NC5=C4N=CN=C5N)[C@H](O)[C@@H]3O)[C@@H](O)[C@H]2O)=C1
- Octadecynoyl-CoA (MNXM90369; seedM:cpd15272)
- H2O (WATER; mnx:WATER), H2O, charge 0, SMILES [H]O[H]

The same reaction in each source database:
- ModelSEED rxn09464 (Fatty acid oxidation; FAO182p_odd/odd; Fatty acid oxidation (double bonds on odd num. carbon)): 8 H2O + 8 NAD + 6 O2 + 8 CoA + Octadecynoyl-CoA = 8 NADH + 9 Acetyl-CoA + 6 H2O2 + 9 H+
